tigyl-CoA (cpd16123) in ModelSEED biochemistry

Formed in:
- FAD + 2-Methylbutyryl-CoA <=> FADH2 + tigyl-CoA (rxn11035)
Consumed in:
- H2O + tigyl-CoA <=> 2-methyl-3-hydroxy-butyryl-CoA (rxn11185)